SynGO synapse annotation of Oprm1
Organism: Rattus norvegicus
Type: Gene Ontology causal activity model
Rationale: The paper characterizes the sub cellular localization of both mu-type and delta-type opioid receptors using immuogold-silver and peroxidase labelling. Figure 1 is a quantification of the labelled profiles, showing a very high labeling rate at dendritic spines. Figure 2 presents a quantification, showing that in labelled spines, a large proportion of mu-type immunolabeling is at the membrane. Figure 4b,c show two profiles of spines with mu-type immunoreactivity. The immunoreactivity is mostly at the extrasyanptic membrane. Figure 6 is a scheme illustrating the main sub cellular localization of the receptors. 2/7/2017 Pim - Literal: "In contrast to DOR, MOR was preferentially localized to the extrasynaptic plasma membrane of dendrites and spines". Experimental description: 'Seven adult male Sprague Dawley rats (250-350 gm; Taconic, Germantown, NY) were anesthetized with sodium pentobarbital (100 mg/kg, i.p.).'

Annotated activities:
1. activity of Oprm1 [PMID 11312309]
   occurs in: postsynaptic membrane (part of striatum) [PMID 11312309]

Gene products: Oprm1